Organism: Homo sapiens

Complexes listed under this subunit:
[this subunit] x2 [PDB; PDB:2h5g]
HT_SC_Cluster272: [this subunit], PPM1K [Compleat]

Subunit: ALDH18A1